Ascorbate-turnover pathway and ascorbate-glutathione cycle
High Throughput Analyses of Ascorbate-turnover Enzyme Activities in Rice (Oryza sativa L.) Seedlings . Lin-Bo Wu, et al. Bio Protoc. 2021 Oct 20;11(20):e4190. PMC8554816, F1

In the chloroplast, SOD scavenges O2- produced in PSII to form O2 and H2O2 molecules. APX mediates the scavenging of H2O2 with AsA as the electron donor, leading to the generation of MDHA. MDHA is also generated through the oxidation of AsA mediated by AO. MDHA further involves two distinct processes: (i) being reduced back to AsA through MDHAR with NADH as the electron donor, and (ii) being dissociated to generate DHA. DHAR mediates the reduction of DHA to AsA with two molecules of GSH as the electron donor. GR regulates the reduction of GSSG to GSH with NADPH as the electron donor. O2-, superoxide; SOD, superoxide dismutase; H2O2, hydrogen peroxide; APX, ascorbate peroxidase; AsA, ascorbic acid/ascorbate; AO, ascorbate oxidase; MDHA, monodehydroascorbate; MDHAR, monodehydroascorbate reductase; NADH/NAD+, nicotinamide adenine dinucleotide; DHA, dehydroascorbate; DHAR, dehydroascorbate reductase; GSH, glutathione; GSSG, glutathione disulfide; GR, glutathione reductase; NADPH/NADP+, nicotinamide adenine dinucleotide phosphate.
